Pathway figure: Cadmium Exposure Induced Hepatotoxicity in the Mud Crab (Scylla paramamosain): Activation of Oxidative Stress and Nrf2 Signaling Pathway
Paper: Mechanism of Cadmium Exposure Induced Hepatotoxicity in the Mud Crab (Scylla paramamosain): Activation of Oxidative Stress and Nrf2 Signaling Pathway. Changhong Cheng, et al. Antioxidants (Basel). 2022 May;11(5):978. PMC9137997, F7
Candidate Homo sapiens genes, from OCR of the figure and alias matching: SOD1, SOD2, SOD3, CAT, CRAT, GLYAT, CD2, GABPA, NFE2L2, CYP2A13, CYP2A6, CYP2A7, CYP2B6, CYP2C18, CYP2C19, CYP2C8, CYP2C9, CYP2D6, CYP2D7, CYP2E1, CYP2F1, CYP2J2, CYP2R1, CYP2S1, CYP2U1, CYP2W1, SLCO6A1, GSTK1, GSTA1, GSTA2, GSTA3, GSTA4, GSTA5, GSTM1, GSTM2, GSTM3, GSTM4, GSTM5, GSTO1, GSTO2, GSTP1, GSTT1, GSTT2, GSTZ1, GSTT2B

Caption: The molecular mechanism of the Nrf2 signaling pathway in cadmium-induced hepatotoxicity in mud crabs.
